4'-O-glucosyl-5-O-methylvisamminol
organism not stated, Comparative Toxicogenomics Database, MeSH C000596311

4'-O-glucosyl-5-O-methylvisamminol binds to protein:
- MRGPRX2 (PMID 31050150)
